L-arginine degradation via AST pathway in Chromohalobacter israelensis (strain ATCC BAA-138 / DSM 3043 / CIP 106854 / NCIMB 13768 / 1H11) (Chromohalobacter salexigens)

Class: Amino-acid degradation

Sub-pathway: L-glutamate and succinate from L-arginine
Step 2 of 5: N-succinylarginine dihydrolase, gene astB (Csal_2804), UniProt Q1QTQ8, EC 3.5.3.23
  N(2)-succinyl-L-arginine + 2 H2O + 2 H(+) = N(2)-succinyl-L-ornithine + 2 NH4(+) + CO2 [RHEA:19533]
  Evidence for the pathway: by sequence model
Step 4 of 5: N-succinylglutamate 5-semialdehyde dehydrogenase, gene astD (Csal_2805), UniProt Q1QTQ7, EC 1.2.1.71
  N-succinyl-L-glutamate 5-semialdehyde + NAD(+) + H2O = N-succinyl-L-glutamate + NADH + 2 H(+) [RHEA:10812]
  Evidence for the pathway: by sequence model
